EC 5.4.2.6: beta-Phosphoglucomutase (BRENDA) (part 1 of 2)
Reaction: beta-D-glucose 1-phosphate = beta-D-glucose 6-phosphate
Class: Isomerases > Intramolecular transferases > Phosphotransferases (phosphomutases)
Synonyms: Phosphomutase, beta-glucose, beta-PGM, PgcM, betaPGM, TM1254, beta-phosphoglucomutase, PsPGM, Py04_1503, YcjU
BRENDA pathways: degradation of aromatic, nitrogen containing compounds; glycogen biosynthesis; glycogen metabolism
KEGG pathways: Amino sugar and nucleotide sugar metabolism; Aminobenzoate degradation; Biosynthesis of secondary metabolites; Galactose metabolism; Glycolysis / Gluconeogenesis; Microbial metabolism in diverse environments
MetaCyc pathways: kojibiose degradation; maltose degradation; trehalose degradation III; trehalose degradation IV

Protein in Lactococcus lactis: subspecies cremoris IFO 3427 [Nakamura 1998]; studied in [Lahiri 2002a, Dai 2006, Baxter 2008, Golicnik 2009, Elsaesser 2012, Griffin 2012]; pgmB (P71447) [Lahiri 2002b, Zhang 2005, Tremblay 2005, Baxter 2006]
Reaction and mechanism in Lactococcus lactis: beta-D-Glucose 1-phosphate = beta-D-glucose 6-phosphate (a single Mg2+ coordination site accomodates water, phosphate, and the phosphorane intermediate during catalytic turnover. Bi-bi ping-pong mechanism, substrate induced-fit mechanism allows phosphomutase activity to dominate over the intrinsic phosphatase activity) [Zhang 2005]; beta-D-Glucose 1-phosphate = beta-D-glucose 6-phosphate (mechanism is a nucleophilic substitution via an associative pathway, enzyme stablizes the phosphorane intermediate along that pathway) [Tremblay 2005]; beta-D-Glucose 1-phosphate = beta-D-glucose 6-phosphate (phosphoryl transfer rather than ligand binding is rate-limiting. Beta-D-glucose 1,6-bisphosphate is a reaction intermediate and binds to the active site in two different orientations with roughly the same efficiency. Reorientation of the beta-D-glucose 1,6-bisphosphate intermediate occurs by diffusion into solvent followed by binding in the opposite orientation) [Dai 2006]; beta-D-Glucose 1-phosphate = beta-D-glucose 6-phosphate (reaction mechanism of the phosphoryl transfer starting from the bisphosphate intermediate beta-D-glucose-1,6-(bis)phosphate in both directions of the reversible reaction, overview. The calculated energy barrier of the reaction for the beta-D-glucose 1-phosphate to beta-D-glucose 1,6-diphosphate step is only slightly higher than for the beta-G1,6diP to beta-G6P step. Residues Ser114 and Lys145 and Mg2+ play important roles in stabilizing the large negative charge on the phosphate through strong coordination with the phosphate oxygens and guiding the phosphate group throughout the catalytic process) [Elsaesser 2012]
Natural substrates and products in Lactococcus lactis: beta-D-Glucose 1-phosphate <=> beta-D-Glucose 6-phosphate [Nakamura 1998, Lahiri 2002a, Lahiri 2002b, Elsaesser 2012, Griffin 2012]
Substrates and products in Lactococcus lactis: beta-D-Glucose 1-phosphate -> beta-D-Glucose 6-phosphate [Zhang 2005, Dai 2006, Baxter 2008]; beta-D-Glucose 1-phosphate <=> beta-D-Glucose 6-phosphate [Golicnik 2009]; beta-D-Glucose 1-phosphate <=> beta-D-Glucose 6-phosphate (via stabile intermediate beta-D-glucose-1,6-(bis)phosphate) [Elsaesser 2012]
Metals and ions in Lactococcus lactis: Co2+ (activation at 1 mM, efficiency of activation in descending order, Co2+, Mn2+, Mg2+ and Ni2+) [Nakamura 1998]; Mg2+ (activation at 1 mM, efficiency of activation in descending order, Co2+, Mn2+, Mg2+ and Ni2+) [Nakamura 1998]; Mn2+ (activation at 1 mM, efficiency of activation in descending order, Co2+, Mn2+, Mg2+ and Ni2+) [Nakamura 1998]; Ni2+ (activation at 1 mM, efficiency of activation in descending order, Co2+, Mn2+, Mg2+ and Ni2+) [Nakamura 1998]; Mg2+ [Lahiri 2002a]; Mg2+ (required for activity) [Lahiri 2002b, Baxter 2008]; Mg2+ (Km-value 0.270 mM) [Zhang 2005]; Mg2+ (using a Mg2+ ion as a cofactor) [Golicnik 2009]; Mg2+ (required) [Elsaesser 2012]
Activators (+) in Lactococcus lactis: D-glucose-1,6-bisphosphate [Lahiri 2002b]; beta-D-glucose 1,6-bisphosphate (required, Km value 0.0065 mM. Beta-D-glucose 1,6-bisphosphate is a reaction intermediate) [Dai 2006]
Inhibitors (-) in Lactococcus lactis: ADP (strong inhibition) [Nakamura 1998]; ATP (strong inhibition) [Nakamura 1998]; Cd2+ (strong inhibition) [Nakamura 1998]; Cu2+ (strong inhibition) [Nakamura 1998]; Hg2+ (strong inhibition) [Nakamura 1998]; Zn2+ (strong inhibition) [Nakamura 1998]; alpha-D-galactose 1-phosphate (competitive) [Tremblay 2005]; F- (formation of a MgF3- transition state analogue when glucose 6-phosphate, magnesium, and fluoride are present with the enzyme, in which MgF3- mimics the transferring PO3- moiety) [Baxter 2006]; fluoride [Baxter 2008]; beta-D-glucose-1,6-bisphosphate [Golicnik 2009]; magnesium fluoride (time-dependent inhibition) [Golicnik 2009]
Ki in Lactococcus lactis: 0.03 mM for alpha-D-galactose 1-phosphate [Tremblay 2005]
KM in Lactococcus lactis: 0.23 mM for beta-D-glucose 1-phosphate [Nakamura 1998]; 0.0045 mM for beta-D-glucose 1-phosphate (in the presence of beta-D-glucose 1,6-diphosphate and Mg2+) [Lahiri 2002a]; 0.0078 mM for beta-D-glucose 1-phosphate (mutant D170A, 25°C, pH 7.0) [Zhang 2005]; 0.0146 mM for beta-D-glucose 1-phosphate (wild-type, 25°C, pH 7.0) [Zhang 2005]; 0.39 mM for beta-D-glucose 1-phosphate (mutant E169A/D170A, 25°C, pH 7.0) [Zhang 2005]; 0.049 mM for beta-D-glucose 1-phosphate (pH 7.0, 25°C) [Dai 2006]; 0.0147 mM for beta-D-glucose 1-phosphate (in 50 mM buffer (HEPES, pH 7.2), with 2 mM MgCl2) [Golicnik 2009]
kcat in Lactococcus lactis: 17 s-1 for beta-D-glucose 1-phosphate (in the presence of beta-D-glucose 1,6-diphosphate and Mg2+) [Lahiri 2002a]; 0.0012 s-1 for beta-D-glucose 1-phosphate (mutant E169A/D170A, 25°C, pH 7.0) [Zhang 2005]; 0.00384 s-1 for beta-D-glucose 1-phosphate (mutant D170A, 25°C, pH 7.0) [Zhang 2005]; 17.1 s-1 for beta-D-glucose 1-phosphate (wild-type, 25°C, pH 7.0) [Zhang 2005]; 177 s-1 for beta-D-glucose 1-phosphate (pH 7.0, 25°C) [Dai 2006]; 64.7 s-1 for beta-D-glucose 1-phosphate (in 50 mM buffer (HEPES, pH 7.2), with 2 mM MgCl2) [Golicnik 2009]
Specific activity in Lactococcus lactis: 113 µmol/min/mg [Nakamura 1998]; 18 µmol/min/mg (native beta-PGM) [Lahiri 2002a]; 40 µmol/min/mg (recombinant beta-PGM) [Lahiri 2002a]
Function in Lactococcus lactis: reaction mechanism analysis by docking techniques and QM/MM theoretical method, overview. Residues Ser114 and Lys145 and Mg2+ play important roles in stabilizing the large negative charge on the phosphate through strong coordination with the phosphate oxygens and guiding the phosphate group throughout the catalytic process [Elsaesser 2012]; fluoromagnesate and fluoroaluminate complexes of beta-phosphoglucomutase demonstrate the importance of charge balance in transition-state stabilization for phosphoryl transfer enzymes, overview [Griffin 2012]
Post-translational modification in Lactococcus lactis: phosphoprotein (catalysis of reaction proceeds via a phosphoenzyme form) [Lahiri 2002b]
Variants in Lactococcus lactis: D170A (700fold reduction of kcat-value) [Zhang 2005]; D8A (no catalytic activity) [Zhang 2005]; D8E (no catalytic activity) [Zhang 2005]; E169A/D170A (1400fold reduction of kcat-value) [Zhang 2005]
Subunits in Lactococcus lactis: monomer (1 * 25000, SDS-PAGE) [Nakamura 1998]; x * 24208, ESI-MS [Baxter 2006]
Molecular weight in Lactococcus lactis: 25000 Da (1 * 25000, SDS-PAGE) [Nakamura 1998]; 34000 Da (gel filtration) [Nakamura 1998]; 24208 Da (x * 24208, ESI-MS) [Baxter 2006]
pH optimum in Lactococcus lactis: 7 [Nakamura 1998, Zhang 2005]
pH range in Lactococcus lactis: 5-9.5 [Nakamura 1998]
Temperature optimum in Lactococcus lactis: 40 °C [Nakamura 1998]
Thermal stability in Lactococcus lactis: 45 °C (no loss of activity) [Nakamura 1998]
Crystal structure in Lactococcus lactis: beta-PGM is transferred to 1 mM HEPES, pH 7.5, 10 mM MgCl2 and 0.1 mM dithiothreitol, final beta-PGM concentration at 15 mg/ml, crystals are obtained from either 150 mM ammonium acetate, 100 mM trisodium citrate dihydrate, pH 4.5, 25% polyethylene glycol 4000 or 100 mM ammonium fluoride, 16% polyethylene glycol 3350 by hanging-drop vapor diffusion, crystals of selenium methionyl-substituted beta-PGM diffract to 2.3 A [Lahiri 2002a]; crystals of phosphorylated native beta-PGM are grown at pH 7.5 in the presence of 5 M Mg2+ using the vapor-diffusion method with hanging drop geometry, 100 mM ammonium fluoride and 16% polyethylene glycol 3350 are used as precipitating agents, crystals diffrakt to 2.3 A [Lahiri 2002b]; in complex with Mg2+ [Zhang 2005]; both in complex with inhibitor alpha-D-galactose 1-phosphate or substrate beta-D-glucose 1-phosphate [Tremblay 2005]; characterization of the solution structure of the MgF3- complex bound to the enzyme active site [Baxter 2006]; purified recombinant enzyme in complex with transition-state analogue fluoromagnesate and glucose 6-phosphate or ground-state analogue fluoroaluminate and glucose 6-phosphate, sitting drop vapour diffusion method, mixing of 15 mg/mL 50 mM K+ HEPES, pH 7.2, 5 mM MgCl2, 1 mM azide, 0.1 mM DTT, 10 mM NH4F, and 10 mM BeCl2 1:1 with the precipitant containing 26-30% w/v PEG 4000, 200 mM Na acetate, and 100 mM Tris, pH 7.5, X-ray diffraction structure determination and analysis at 1.65 A resolution, molecular replacement [Griffin 2012]
Cloning in Lactococcus lactis: overexpression of native and selenomethionyl beta-PGM in escherichia coli [Lahiri 2002a]; expression of seleno-methionine beta-PGM in Escherichia coli [Lahiri 2002b]; expression in Escherichia coli [Baxter 2006]
Purification in Lactococcus lactis: QAE-Sephadex A-50, Phenyl-Sepharose, hydroxylapatite, Bio-Gel A-1.5m [Nakamura 1998]; recombinant native and selenomethionyl beta-PGM [Lahiri 2002a]; recombinant seleno-methionine beta-PGM [Lahiri 2002b]
Names used in Lactococcus lactis: beta-PGM [Nakamura 1998, Lahiri 2002a, Lahiri 2002b, Baxter 2008, Elsaesser 2012, Griffin 2012]; betaPGM [Golicnik 2009]

Protein in Lactobacillus delbrueckii subsp. lactis: studied in [Qian 1997, Dai 2009]; subsp. lactis, strains 19435 and 65.1 [Qian 1994]; subsp. cremonis [Nakamura 1998]
Natural substrates and products in Lactobacillus delbrueckii subsp. lactis: beta-D-Glucose 1-phosphate -> ? (the enzyme does not serve solely to degrade maltose, but is also involved in the metabolism of other carbohydrates) [Qian 1997]
Substrates and products in Lactobacillus delbrueckii subsp. lactis: beta-D-Glucose 1-phosphate -> beta-D-Glucose 6-phosphate (r) [Qian 1997, Qian 1994]; beta-D-Glucose 1-phosphate -> beta-D-Glucose 6-phosphate [Nakamura 1998, Dai 2009]
Metals and ions in Lactobacillus delbrueckii subsp. lactis: Mg2+ (required) [Qian 1994, Dai 2009]; Co2+ (activated by divalent cations at 1 mM in decreasing order: Co2+, Mn2+, Mg2+, Ni2+) [Nakamura 1998]; Mg2+ (activated by divalent cations at 1 mM in decreasing order: Co2+, Mn2+, Mg2+, Ni2+) [Nakamura 1998]; Mn2+ (activated by divalent cations at 1 mM in decreasing order: Co2+, Mn2+, Mg2+, Ni2+) [Nakamura 1998]; Ni2+ (activated by divalent cations at 1 mM in decreasing order: Co2+, Mn2+, Mg2+, Ni2+) [Nakamura 1998]
Activators (+) in Lactobacillus delbrueckii subsp. lactis: beta-D-Glucose 1,6-diphosphate (required) [Qian 1994]
Inhibitors (-) in Lactobacillus delbrueckii subsp. lactis: ADP [Nakamura 1998]; AgNO3 [Nakamura 1998]; alpha-D-glucose 1-phosphate (10 mM, 12% inhibition) [Nakamura 1998]; AMP (10 mM, weak) [Nakamura 1998]; ATP [Nakamura 1998]; CaCl2 (1 mM, 77% inhibition) [Nakamura 1998]; Cd2+ [Nakamura 1998]; Cu2+ [Nakamura 1998]; D-fructose 1-6-diphosphate (10 mM, 63% inhibition) [Nakamura 1998]; D-glucose 6-phosphate (10 mM, 11% inhibition) [Nakamura 1998]; Fe2+ (1 mM FeCl2, 68% inhibition) [Nakamura 1998]; Hg2+ [Nakamura 1998]; Zn2+ [Nakamura 1998]
KM in Lactobacillus delbrueckii subsp. lactis: 0.23 mM for beta-D-glucose 1-phosphate [Nakamura 1998]
Specific activity in Lactobacillus delbrueckii subsp. lactis: 113 µmol/min/mg [Nakamura 1998]
Subunits in Lactobacillus delbrueckii subsp. lactis: monomer (1 * 25000, SDS-PAGE) [Qian 1994]; monomer (x * 25000, SDS-PAGE) [Nakamura 1998]
Molecular weight in Lactobacillus delbrueckii subsp. lactis: 25210 Da (calculation from nucleotide sequence) [Qian 1997]; 25000 Da (1 * 25000, SDS-PAGE) [Qian 1994]; 28000 Da (gel filtration) [Qian 1994]; 25000 Da (x * 25000, SDS-PAGE) [Nakamura 1998]; 34000 Da (gel filtration) [Nakamura 1998]
pH optimum in Lactobacillus delbrueckii subsp. lactis: 6.3-6.7 [Qian 1994]; 7 [Nakamura 1998]
pH range in Lactobacillus delbrueckii subsp. lactis: 6-8 (pH 6: about 30% of maximal activity, pH 8.0: about 50% of maximal activity) [Nakamura 1998]
Temperature optimum in Lactobacillus delbrueckii subsp. lactis: 40 °C [Nakamura 1998]
Temperature range in Lactobacillus delbrueckii subsp. lactis: 25-50 °C (25°C: about 70% of maximal activity, 50°C: about 40% of maximal activity) [Nakamura 1998]
pH stability in Lactobacillus delbrueckii subsp. lactis: 5-9.5 (30°C, 30 min, stable) [Nakamura 1998]
Thermal stability in Lactobacillus delbrueckii subsp. lactis: 22 °C (overnight at room temperature, 50% loss of activity) [Qian 1994]; 30 °C (30 min, pH 5.0-9.5) [Nakamura 1998]; 37 °C (stable for 1 week) [Nakamura 1998]; 45 °C (pH 7.0, 15 min, stable up to) [Nakamura 1998]; 50 °C (15 min, 12% loss of activity) [Nakamura 1998]; 60 °C (15 min, 60% loss of activity) [Nakamura 1998]
Storage in Lactobacillus delbrueckii subsp. lactis: -80°C, partially purified enzyme, stable for at least 3 months [Qian 1994]; 37°C, stable for 1 week [Nakamura 1998]
Cloning in Lactobacillus delbrueckii subsp. lactis: expression in Escherichia coli [Qian 1997]
Names used in Lactobacillus delbrueckii subsp. lactis: beta-PGM [Dai 2009]

Protein in Pyrococcus sp.: I3RFR5 [Jung 2014]
Natural substrates and products in Pyrococcus sp.: beta-D-Glucose 1-phosphate <=> beta-D-Glucose 6-phosphate (the enzyme is involved in conversion of kojibiose into beta-D-glucose 6-phosphate, a substrate of the glycolytic pathway. Disaccharide utilization pathway via phosphorolysis in hyperthermophilic archaea) [Jung 2014]; beta-D-Glucose 1-phosphate <=> beta-D-Glucose 6-phosphate (the enzyme is involved in the kojibiose catabolic pathway) [Jung 2014]
Substrates and products in Pyrococcus sp.: beta-D-Glucose 1-phosphate <=> beta-D-Glucose 6-phosphate [Jung 2014]; beta-D-Glucose 1-phosphate <=> beta-D-Glucose 6-phosphate (conversion activity from beta-D-glucose 1-phosphate to beta-D-glucose 6-phosphate is 46.81 U/mg, and reverse conversion activity from beta-D-glucose 6-phosphate to beta-D-glucose 1-phosphate is 3.51 U/mg) [Jung 2014]
Metals and ions in Pyrococcus sp.: Mg2+ (conversion of beta-D-glucose 1-phosphate into beta-D-glucose 6-phosphate in the presence of 6 mM MgCl2) [Jung 2014]; Mg2+ (no activity without Mg2+. 6 mM is the optimal concentration) [Jung 2014]
KM in Pyrococcus sp.: 2.08 mM for beta-D-glucose 1-phosphate (pH 6.0, 90°C) [Jung 2014]; 2.08 mM for beta-D-glucose 1-phosphate (90°C, pH not specified in the publication) [Jung 2014]
kcat/KM in Pyrococcus sp.: 9.07 mM-1 s-1 for beta-D-glucose 1-phosphate (90°C, pH not specified in the publication) [Jung 2014]; 9.07 mM-1 s-1 for beta-D-glucose 1-phosphate (pH 6.0, 90°C) [Jung 2014]
Specific activity in Pyrococcus sp.: 3.51 µmol/min/mg (90°C, pH not specified in the publication, conversion of beta-D-glucose 6-phosphate into beta-D-glucose 1-phosphate) [Jung 2014]; 3.51 µmol/min/mg (pH 6.0, 90°C, conversion from beta-D-glucose 6-phosphate to beta-D-glucose 1-phosphate) [Jung 2014]; 46.81 µmol/min/mg (90°C, pH not specified in the publication, conversion of beta-D-glucose 1-phosphate into beta-D-glucose 6-phosphate) [Jung 2014]; 46.81 µmol/min/mg (pH 6.0, 90°C, conversion from beta-D-glucose 1-phosphate to beta-D-glucose 6-phosphate) [Jung 2014]
Function in Pyrococcus sp.: physiological function (the enzyme is involved in conversion of kojibiose into beta-D-glucose 6-phosphate, a substrate of the glycolytic pathway. Disaccharide utilization pathway via phosphorolysis in hyperthermophilic archaea) [Jung 2014]; physiological function (the enzyme is involved in the kojibiose catabolic pathway) [Jung 2014]
Subunits in Pyrococcus sp.: x * 25000, SDS-PAGE [Jung 2014]
Molecular weight in Pyrococcus sp.: 25000 Da (x * 25000, SDS-PAGE) [Jung 2014]
pH optimum in Pyrococcus sp.: 6 [Jung 2014]
pH range in Pyrococcus sp.: 4-9 [Jung 2014]
Temperature optimum in Pyrococcus sp.: 95 °C [Jung 2014]
Thermal stability in Pyrococcus sp.: 70 °C (20 min, stable) [Jung 2014]
Cloning in Pyrococcus sp.: expression in Escherichia coli [Jung 2014]; heterologous expression in Escherichia coli [Jung 2014]
Purification in Pyrococcus sp.: recombinant enzyme [Jung 2014]
Names used in Pyrococcus sp.: beta-phosphoglucomutase [Jung 2014]; PsPGM [Jung 2014]; Py04_1503 (locus name) [Jung 2014]

Protein in Euglena gracilis: var. bacillaris [Belocopitow 1973, Marechal 1974]; studied in [Belocopitow 1974]
Natural substrates and products in Euglena gracilis: beta-D-Glucose 1-phosphate -> ? (the enzyme together with a trehalose phosphorylase would constitute a new catabolic pathway for trehalose) [Belocopitow 1974]
Substrates and products in Euglena gracilis: beta-D-Glucose 1-phosphate -> beta-D-Glucose 6-phosphate [Belocopitow 1973, Marechal 1974]; beta-D-Glucose 1-phosphate -> beta-D-Glucose 6-phosphate (r) [Belocopitow 1974]
Metals and ions in Euglena gracilis: Co2+ (divalent cation, Mg2+, Co2+ or Mn2+ required, maximal activity at 0.4 mM Co2+) [Belocopitow 1974]; Mg2+ (divalent cation, Mg2+, Co2+ or Mn2+ required, maximal activity at 1-3 mM Mg2+) [Belocopitow 1974]; Mn2+ (divalent cation, Mg2+, Co2+ or Mn2+ required, maximal activity at 0.4 mM Mn2+) [Belocopitow 1974]
Activators (+) in Euglena gracilis: beta-D-Glucose 1,6-diphosphate (required) [Marechal 1974, Belocopitow 1974]; arsenate (increasemM s activity) [Belocopitow 1974]; beta-D-Glucose 1,6-diphosphate (Km: 0.0005 mM) [Belocopitow 1974]
Inhibitors (-) in Euglena gracilis: KF (10 mM: 75% inhibition, 17 mM: 100% inhibition) [Belocopitow 1974]; phosphate (10 mM, 20% inhibition) [Belocopitow 1974]
Specific activity in Euglena gracilis: 4.463 µmol/min/mg [Belocopitow 1974]
Molecular weight in Euglena gracilis: 27000 Da (gel filtration) [Belocopitow 1974]
pH optimum in Euglena gracilis: 7 [Belocopitow 1974]
pH range in Euglena gracilis: 6-8.2 (6.0: about 35% of maximal activity, pH 8.2: about 15% of maximal activity) [Belocopitow 1974]
pH stability in Euglena gracilis: 6 (0°C: about 70% loss of activity after 2 days, -20°C: about 30% loss of activity after 2 days, -70°C: no loss of activity after 2 days) [Belocopitow 1974]
Stability in Euglena gracilis: after 12 h in 0.02 M imidazole buffer, at pH 7.0, totally inactivated both at 0°C and at -20°C. Glycylglycine, N-2-hydroxyethylpiperazine-N'-2-ethanesulfonic acid and phosphate at the same conditions are able to preserve most of the enzyme activity. Cacodylate, ethylmorpholidate, Tris-maleate and glycerophosphate have an intermediate action [Belocopitow 1974]
Storage in Euglena gracilis: -70°C, 0.02 M phosphate buffer, pH 7.0, stable for at least 6 months [Belocopitow 1974]
Purification in Euglena gracilis: partial [Belocopitow 1974]
Application in Euglena gracilis: analysis (a specific method for the quantitative determination of beta-glucose 1-phosphate) [Belocopitow 1973]

Protein in Levilactobacillus brevis: studied in [Marechal 1984]
Substrates and products in Levilactobacillus brevis: beta-D-Glucose 1-phosphate -> beta-D-Glucose 6-phosphate (r) [Marechal 1984]
Metals and ions in Levilactobacillus brevis: Co2+ (divalent cation required, 1 mM, 37% of the activation relative to Mn2+) [Marechal 1984]; Mg2+ (divalent cation required, maximal activation at 1-2 mM) [Marechal 1984]; Mn2+ (divalent cation required, maximal activiation at 0.2-0.5 mM) [Marechal 1984]; Ni2+ (divalent cation required, 1 mM, 9% of the activiation relative to Mn2+) [Marechal 1984]
Activators (+) in Levilactobacillus brevis: arsenate (increasemM s activity) [Marechal 1984]; beta-D-Glucose 1,6-diphosphate (required) [Marechal 1984]; beta-D-Glucose 1,6-diphosphate (Km: 0.0008) [Marechal 1984]
Inhibitors (-) in Levilactobacillus brevis: Ca2+ (0.2 mM Ca2+ in presence of 0.5 mM Mn2+, 21% inhibition) [Marechal 1984]; Cd2+ (0.2 mM Cd2+ in presence of 0.5 mM Mn2+, 92% inhibition) [Marechal 1984]; Co2+ (0.2 mM Co2+ in presence of 0.5 mM Mn2+, 20% inhibition) [Marechal 1984]; Fe2+ (0.2 mM Fe2+ in presence of 0.5 mM Mn2+, 17% inhibition) [Marechal 1984]; no inhibition by NEM and 5,5'-dithiobis(2-nitrobenzoate) [Marechal 1984]; Ni2+ (0.2 mM Ni2+ in presence of 0.5 mM Mn2+, 29% inhibition) [Marechal 1984]; Zn2+ (0.2 mM Zn2+ in presence of 0.5 mM Mn2+, 50% inhibition) [Marechal 1984]
KM in Levilactobacillus brevis: 0.012 mM for beta-D-glucose 1-phosphate [Marechal 1984]
Specific activity in Levilactobacillus brevis: 56 µmol/min/mg [Marechal 1984]
Molecular weight in Levilactobacillus brevis: 29000 Da (gel filtration) [Marechal 1984]
pH optimum in Levilactobacillus brevis: 6.3-6.8 [Marechal 1984]
Purification in Levilactobacillus brevis: partial [Marechal 1984]

Protein in Lactococcus lactis subsp. lactis: pgmB (P71447) [Barrozo 2018, Jin 2014, Cruz-Navarrete 2019]
Natural substrates and products in Lactococcus lactis subsp. lactis: beta-D-Glucose 1-phosphate -> beta-D-Glucose 6-phosphate [Barrozo 2018, Jin 2014]; beta-D-Glucose 1-phosphate <=> beta-D-Glucose 6-phosphate [Cruz-Navarrete 2019]
Metals and ions in Lactococcus lactis subsp. lactis: Mg2+ (dependent on) [Cruz-Navarrete 2019]
Activators (+) in Lactococcus lactis subsp. lactis: beta-D-glucose 1,6-bisphosphate [Cruz-Navarrete 2019]
Variants in Lactococcus lactis subsp. lactis: D10C (inactive) [Barrozo 2018]; D10N (inactive) [Barrozo 2018]; D10S (inactive) [Barrozo 2018]; D170A (inactive) [Barrozo 2018]; E169A/D170A (inactive) [Barrozo 2018]; H20A (inactive) [Barrozo 2018]; H20Q (inactive) [Barrozo 2018]; K76A (inactive) [Barrozo 2018]; T16P (inactive) [Barrozo 2018]; P146A (the enzymatically active mutant adopta a trans K145-A146 peptide bond as the dominant population within the D137-A147 loop) [Cruz-Navarrete 2019]
Crystal structure in Lactococcus lactis subsp. lactis: in complex with alpha-fluorophosphonates, sitting drop vapor diffusion method, using 27-32% (w/v) PEG 4000, and 50-75 mM magnesium acetate [Jin 2014]
Cloning in Lactococcus lactis subsp. lactis: expressed in Escherichia coli BL21(DE3) cells [Jin 2014, Cruz-Navarrete 2019]
Purification in Lactococcus lactis subsp. lactis: DEAE-Sepharose column chromatography and Superdex 75 gel filtration [Cruz-Navarrete 2019]
Names used in Lactococcus lactis subsp. lactis: beta-PGM [Barrozo 2018]; betaPGM [Jin 2014, Cruz-Navarrete 2019]; pgmB [Cruz-Navarrete 2019]

Protein in Bacillus subtilis: studied in [Mesak 2000]
Natural substrates and products in Bacillus subtilis: beta-D-Glucose 1-phosphate <=> beta-D-Glucose 6-phosphate [Mesak 2000]
Substrates and products in Bacillus subtilis: alpha-D-glucose 1-phosphate <=> alpha-D-glucose 6-phosphate (7fold lower affinity than with beta-D-glucose) [Mesak 2000]
Metals and ions in Bacillus subtilis: Mg2+ (required for activity, maximal activity at 10 mM) [Mesak 2000]
Activators (+) in Bacillus subtilis: beta-D-glucose 1,6-bisphosphate [Mesak 2000]
KM in Bacillus subtilis: 0.004 mM for beta-D-glucose 1-phosphate (phosphoglucomutase activity) [Mesak 2000]; 0.006 mM for beta-D-glucose 1-phosphate (1-phosphate phosphodismutase activity) [Mesak 2000]; 0.021 mM for alpha-D-glucose 1-phosphate (1-phosphate phosphodismutase activity) [Mesak 2000]; 0.027 mM for alpha-D-glucose 1-phosphate (phosphoglucomutase activity) [Mesak 2000]
Subunits in Bacillus subtilis: trimer (3 * 26500, SDS-PAGE) [Mesak 2000]
Molecular weight in Bacillus subtilis: 26500 Da (3 * 26500, SDS-PAGE) [Mesak 2000]; 80000 Da (nonreducing SDS-PAGE) [Mesak 2000]
Thermal stability in Bacillus subtilis: 95 °C (no loss of activity after 30 min) [Mesak 2000]
Cloning in Bacillus subtilis: overexpression in Bacillus mergaterium [Mesak 2000]
Purification in Bacillus subtilis: recombinant PgcM [Mesak 2000]
Names used in Bacillus subtilis: PgcM [Mesak 2000]

Protein in Streptococcus mutans: gene SMU.1747c or pgmB [Buckley 2014]
Natural substrates and products in Streptococcus mutans: beta-D-Glucose 1-phosphate <=> beta-D-Glucose 6-phosphate [Buckley 2014]
Function in Streptococcus mutans: malfunction (deletion of pgmB affects known virulence factors of Streptococcus mutans, specifically acid tolerance, mutant strain MU1593 is defective in its acid-responsiveness. The DELTApgmB strain shows a decreased ability to survive acid challenge. Additionally, the strain lacking beta-phosphoglucomutase has a diminished glycolytic profile compared with the parental strain. Proton permeability is increased in strain MU1593. Deletion of pgmB has a negative impact on the virulence of Streptococcus mutans in the Galleria mellonella (greater wax worm) animal model. Phenotype of strain MU1593, overview) [Buckley 2014]; physiological function (The enzyme plays a role at the juncture of carbohydrate metabolism and virulence. beta-Phosphoglucomutase contributes to aciduricity in Streptococcus mutans) [Buckley 2014]
Source tissue in Streptococcus mutans: no difference in growth rate between wild-type strain UA159 and enzyme deletion mutant MU1593 during the exponential growth phase in medium buffered to pH 7.0 [Buckley 2014]
Variants in Streptococcus mutans: generation and genetic complementation of the pgmB deletion MU1593 mutant strain, the mutant strain is acid-sensitive and exhibits reduced glycolytic output from glucose challenge. The fatty acid profile of MU1593 is altered compared with wild-type UA159 in all growth conditions tested [Buckley 2014]
Subunits in Streptococcus mutans: x * 24500, about, sequence calculation [Buckley 2014]
Molecular weight in Streptococcus mutans: 24500 Da (x * 24500, about, sequence calculation) [Buckley 2014]
Cloning in Streptococcus mutans: gene SMU.1747c or pgmB, DNA and amino acid sequence determination and analysis, genetic organization [Buckley 2014]

References:
[Belocopitow 1973] Belocopitow, E.; Marechal, L.R. A specific method for the quantitative determination of beta-glucose-1-phosphate (1973), Anal. Biochem., 53, 108-114.
[Marechal 1974] Marechal, L.R.; Belocopitow, E. Metabolism of trehalose in Euglena gracilis. beta-Glucose 1,6-diphosphate, activation factor of phosphoglucomutase for beta-glucose 1-phosphate (1974), Eur. J. Biochem., 42, 45-50.
[Belocopitow 1974] Belocopitow, E.; Marechal, L.R. Metabolism of trehalose in Euglena gracilis. Partial purification and some properties of phosphoglucomutase acting on beta-glucose 1-phosphate (1974), Eur. J. Biochem., 46, 631-637.
[Marechal 1984] Marechal, L.R.; Oliver, G.; Veiga, L.A; de Ruiz Holgado, A.A.P. Partial purification and some properties of beta-phosphoglucomutase from Lactobacillus brevis (1984), Arch. Biochem. Biophys., 228, 592-599.
[Qian 1997] Qian, N.; Stanley, G.A.; Bunte, A.; Radstroem, P. Product formation and phosphoglucomutase activities in Lactobacillus lactis: cloning and characterization of a novel phosphoglucomutase gene (1997), Microbiology, 143, 855-865.
[Qian 1994] Qian, N.; Stanley, G.A.; Hahn-Hägerdal, B.; Radström, P. Purification and characterization of two phosphoglucomutases from Lactococcus lactis subsp. lactis and their regulation in maltose- and glucose-utilizing cells (1994), J. Bacteriol., 176, 5304-5311.
[Nakamura 1998] Nakamura, K.; Shirokane, Y.; Suzuki, M. Purification and some properties of beta-phosphoglucomutase from Lactobacillus lactis subsp. cremonis IFP 3427 (1998), J. Ferment. Bioeng., 85, 350-353.
[Mesak 2000] Mesak, L.R.; Dahl, M.K. Purification and enzymatic characterization of PgcM: A beta-phosphoglucomutase and glucose-1-phosphate phosphodismutase of Bacillus subtilis (2000), Arch. Microbiol., 174, 256-264.
[Lahiri 2002a] Lahiri, S.D.; Zhang, G.; Radstrom, P.; Dunaway-Mariano, D.; Allen, K.N. Crystallization and preliminary X-ray diffraction studies of beta-phosphoglucomutase from Lactococcus lactus (2002), Acta Crystallogr. Sect. D, 58, 324-326.
[Lahiri 2002b] Lahiri, S.D.; Zhang, G.; Dunaway-Mariano, D.; Allen, K.N. Caught in the act: the structure of phosphorylated beta-phosphoglucomutase from Lactococcus lactis (2002), Biochemistry, 41, 8351-8359.
[Zhang 2005] Zhang, G.; Dai, J.; Wang, L.; Dunaway-Mariano, D.; Tremblay, L.W.; Allen, K.N. Catalytic cycling in beta-phosphoglucomutase: a kinetic and structural analysis (2005), Biochemistry, 44, 9404-9416.
[Tremblay 2005] Tremblay, L.W.; Zhang, G.; Dai, J.; Dunaway-Mariano, D.; Allen, K.N. Chemical confirmation of a pentavalent phosphorane in complex with beta-phosphoglucomutase (2005), J. Am. Chem. Soc., 127, 5298-5299.
[Dai 2006] Dai, J.; Wang, L.; Allen, K.N.; Radstrom, P.; Dunaway-Mariano, D. Conformational cycling in beta-phosphoglucomutase catalysis: reorientation of the beta-D-glucose 1,6-(bis)phosphate intermediate (2006), Biochemistry, 45, 7818-7824.
[Baxter 2006] Baxter, N.J.; Olguin, L.F.; Golicnik, M.; Feng, G.; Hounslow, A.M.; Bermel, W.; Blackburn, G.M.; Hollfelder, F.; Waltho, J.P.; Williams, N.H. A Trojan horse transition state analogue generated by MgF3- formation in an enzyme active site (2006), Proc. Natl. Acad. Sci. USA, 103, 14732-14737.
[Baxter 2008] Baxter, N.J.; Blackburn, G.M.; Marston, J.P.; Hounslow, A.M.; Cliff, M.J.; Bermel, W.; Williams, N.H.; Hollfelder, F.; Wemmer, D.E.; Waltho, J.P. Anionic charge is prioritized over geometry in aluminum and magnesium fluoride transition state analogs of phosphoryl transfer enzymes (2008), J. Am. Chem. Soc., 130, 3952-3958.
[Golicnik 2009] Golicnik, M.; Olguin, L.F.; Feng, G.; Baxter, N.J.; Waltho, J.P.; Williams, N.H.; Hollfelder, F. Kinetic analysis of beta-phosphoglucomutase and its inhibition by magnesium fluoride (2009), J. Am. Chem. Soc., 131, 1575-1588.
[Dai 2009] Dai, J.; Finci, L.; Zhang, C.; Lahiri, S.; Zhang, G.; Peisach, E.; Allen, K.N.; Dunaway-Mariano, D. Analysis of the structural determinants underlying discrimination between substrate and solvent in beta-phosphoglucomutase catalysis (2009), Biochemistry, 48, 1984-1995.
[Jung 2014] Jung, J.H.; Seo, D.H.; Holden, J.F.; Park, C.S. Identification and characterization of an archaeal kojibiose catabolic pathway in the hyperthermophilic Pyrococcus sp. strain ST04 (2014), J. Bacteriol., 196, 1122-1131.
[Elsaesser 2012] Elsaesser, B.; Dohmeier-Fischer, S.; Fels, G. Theoretical investigation of the enzymatic phosphoryl transfer of beta-phosphoglucomutase: revisiting both steps of the catalytic cycle (2012), J. Mol. Model., 18, 3169-3179.
[Buckley 2014] Buckley, A.A.; Faustoferri, R.C.; Quivey, R.G. beta-Phosphoglucomutase contributes to aciduricity in Streptococcus mutans (2014), Microbiology, 160, 818-827.
[Griffin 2012] Griffin, J.L.; Bowler, M.W.; Baxter, N.J.; Leigh, K.N.; Dannatt, H.R.; Hounslow, A.M.; Blackburn, G.M.; Webster, C.E.; Cliff, M.J.; Waltho, J.P. Near attack conformers dominate beta-phosphoglucomutase complexes where geometry and charge distribution reflect those of substrate (2012), Proc. Natl. Acad. Sci. USA, 109, 6910-6915.
[Barrozo 2018] Barrozo, A.; Liao, Q.; Esguerra, M.; Marloie, G.; Florian, J.; Williams, N.H.; Kamerlin, S.C.L. Computer simulations of the catalytic mechanism of wild-type and mutant beta-phosphoglucomutase (2018), Org. Biomol. Chem., 16, 2060-2073 .
[Jin 2014] Jin, Y.; Bhattasali, D.; Pellegrini, E.; Forget, S.M.; Baxter, N.J.; Cliff, M.J.; Bowler, M.W.; Jakeman, D.L.; Blackburn, G.M.; Waltho, J.P. alpha-Fluorophosphonates reveal how a phosphomutase conserves transition state conformation over hexose recognition in its two-step reaction (2014), Proc. Natl. Acad. Sci. USA, 111, 12384-12389 .
[Cruz-Navarrete 2019] Cruz-Navarrete, F.A.; Baxter, N.J.; Wood, H.P.; Hounslow, A.M.; Waltho, J.P. 1H, 15N and 13C backbone resonance assignments of the P146A variant of beta-phosphoglucomutase from Lactococcus lactis in its substrate-free form (2019), Biomol. NMR Assign., 13, 349-356.